Sco2 (MGI:MGI:3818630)
GO-CAM causal activity model. Organism: Mus musculus.

Annotated activities:
- Sco2 acts causally upstream of or within in utero embryonic development [PMID 19837698]
- Sco2 acts causally upstream of or within respiratory electron transport chain [PMID 19837698]
- Sco2 acts causally upstream of or within response to activity [PMID 19837698]
- Sco2 acts causally upstream of or within copper ion homeostasis [PMID 19837698]
- Sco2 acts causally upstream of or within respiratory chain complex IV assembly [PMID 19837698]
- Sco2 acts causally upstream of or within muscle system process [PMID 19837698]
Other statements:
- Sco2 (located in mitochondrion (part of brain)) [PMID 19837698]
- Sco2 (located in mitochondrion (part of liver)) [PMID 19837698]
- Sco2 (located in myofibril) [PMID 20864674]